Caption: Overview of CDK4/6 and MAPK inhibitors. (a) FDA approved small-molecule inhibitors palbociclib, abemaciclib and ribociclib bind to CDK4/6 and prevent phosphorylation of Rb (indicated by the star symbol), which can result in cell cycle arrest in the G1 phase, block of differentiation and survival. (b) Inhibitors of the ERK pathway blocking the prosurvival and proliferative effects of ERK signaling. (c) Inhibitors of p38 are controversial and can have opposing effects as p38 is a tumor suppressor but can also have tumor promoting effects at later stages of cancer development. “T-lines” indicate inhibition, arrows indicate activation and dashed arrows indicate translocation into the nucleus. The arrows at the bottom of each panel show major outcomes of the signaling networks.
Paper: CDK4/6 and MAPK—Crosstalk as Opportunity for Cancer Treatment. Lisa Scheiblecker, et al. Pharmaceuticals (Basel). 2020 Dec;13(12):418. PMC7760252, Figure 3
Pathway figure: CDK4/6 and MAPK inhibitors
